Interactive mechanism of the kynurenine pathway among gut microbiota, immunity, and neurotransmitters
The role of the microbiota-gut-brain axis in schizophrenia: an immunological perspective. Bo-Wei Su, et al. Front Immunol. 2025 Nov 19;16(NA). PMC12672538, F2

The interactive mechanism of the kynurenine pathway among gut microbiota, immunity, and neurotransmitters. TRP, Tryptophan; KYN, Kynurenine; KYNA, Kynurenic acid; 3-HK, 3-Hydroxykynurenine; QUIN, Quinolinic acid; 3-HAA, 3-Hydroxyanthranilic acid;α7nAChR, α7-nicotinic acetylcholine receptors; NMDAR, N-methyl-D-aspartate receptor; GABA, Gamma-Aminobutyric Acid; 5-HT, 5-Hydroxytryptamine, Serotonin; 5-HTP, 5-Hydroxytryptophan; IDO, Indoleamine 2,3-Dioxygenase; TDO, Tryptophan 2,3-Dioxygenase; KAT, Kynurenine Aminotransferase; KMO, Kynurenine Monooxygenase; 3-HAO, 3-Hydroxyanthranilic Acid Oxygenase; HAAO, 3-Hydroxyanthranilate-3,4-dioxygenase; XA, Xanthurenic acid

Automatic matches of the figure's words to Homo sapiens gene names (unchecked): HAAO, KYNU, KMO
